SHU complex
Organism: Homo sapiens
Complex Portal accession: CPX-2186
Also called: SWS1-SWSAP1-SPIDR-PDS5B complex

Role in the homologous recombination DNA damage repair process and the restart of stalled replication forks. The complex binds to single-stranded DNA and has DNA-dependent ATPase activity.

Gene Ontology: ATP hydrolysis activity (GO:0016887); single-stranded DNA binding (GO:0003697); double-strand break repair via homologous recombination (GO:0000724); Shu complex (GO:0097196)

Components:
- SPIDR (DNA repair-scaffolding protein, UniProt Q14159)
- ZSWIM7 (Zinc finger SWIM domain-containing protein 7, UniProt Q19AV6)
- SWSAP1 (ATPase SWSAP1, UniProt Q6NVH7)
- PDS5B (Sister chromatid cohesion protein PDS5 homolog B, UniProt Q9NTI5)

hu.MAP: huMAP3_00603.1
Evidence: biological system reconstruction evidence based on inference from background scientific knowledge used in manual assertion (ECO:0005547)
References: PMID 21965664, PMID 34311385, PMID 34253720